Protein Synthesis: Lysine
Source: PathBank, through Pathway Commons. Organism: Homo sapiens.
The pairs below are inferred automatically from reactions and complexes. Any citations are for those, not for the pair itself.

Network:
- L-lysine is consumed under control of KARS1.
- L-lysine is used to produce adenosine 5'-monophosphate.
- KARS1 controls production of adenosine 5'-monophosphate.
- Found in complexes with one another: FAU, RACK1, RPL10, RPL10A, RPL11, RPL12, RPL13, RPL13A, RPL14, RPL15, RPL17, RPL18, RPL18A, RPL19, RPL21, RPL22, RPL23, RPL23A, RPL24, RPL26, RPL27, RPL27A, RPL28, RPL29, RPL3, RPL30, RPL31, RPL32, RPL34, RPL35, RPL35A, RPL36, RPL36A, RPL37, RPL37A, RPL38, RPL39, RPL4, RPL41, RPL5, RPL6, RPL7, RPL7A, RPL8, RPL9, RPLP0, RPLP1, RPLP2, RPS10, RPS11, RPS12, RPS13, RPS14, RPS15, RPS15A, RPS16, RPS17, RPS18, RPS19, RPS2, RPS20, RPS21, RPS23, RPS24, RPS25, RPS26, RPS27, RPS28, RPS29, RPS3, RPS3A, RPS4X, RPS5, RPS6, RPS7, RPS8, RPS9, RPSA, UBA52 [PMID 11960984, 12777385, 14681386, 14681455, 14743216, 15883184 and 7 more].
- Found in complexes with one another: FAU, RACK1, RPL10, RPL10A, RPL11, RPL12, RPL13, RPL13A, RPL14, RPL15, RPL17, RPL18, RPL18A, RPL19, RPL21, RPL22, RPL23, RPL23A, RPL24, RPL26, RPL27, RPL27A, RPL28, RPL29, RPL3, RPL30, RPL31, RPL32, RPL34, RPL35, RPL35A, RPL36, RPL36A, RPL37, RPL37A, RPL38, RPL39, RPL4, RPL41, RPL5, RPL6, RPL7, RPL7A, RPL8, RPL9P7, RPLP0, RPLP1, RPLP2, RPS10, RPS11, RPS12, RPS13, RPS14, RPS15, RPS15A, RPS16, RPS17, RPS18, RPS19, RPS2, RPS20, RPS21, RPS23, RPS24, RPS25, RPS26, RPS27, RPS28, RPS29, RPS3, RPS3A, RPS4X, RPS5, RPS6, RPS7, RPS8, RPS9, RPSA, UBA52 [PMID 12777385, 14681386, 14681455, 25901680, 26684695, 30075139 and 2 more].
- Found in complexes with one another: FAU, RACK1, RPL10, RPL10A, RPL11, RPL12, RPL13, RPL13A, RPL14, RPL15, RPL17, RPL18, RPL18A, RPL19, RPL21, RPL22, RPL23, RPL23A, RPL24, RPL26, RPL27, RPL27A, RPL28, RPL29, RPL3, RPL30, RPL31, RPL32, RPL34, RPL35, RPL35A, RPL36, RPL36A, RPL37, RPL37A, RPL38, RPL39, RPL4, RPL41, RPL5, RPL6, RPL7, RPL7A, RPL8, RPL9P8, RPLP0, RPLP1, RPLP2, RPS10, RPS11, RPS12, RPS13, RPS14, RPS15, RPS15A, RPS16, RPS17, RPS18, RPS19, RPS2, RPS20, RPS21, RPS23, RPS24, RPS25, RPS26, RPS27, RPS28, RPS29, RPS3, RPS3A, RPS4X, RPS5, RPS6, RPS7, RPS8, RPS9, RPSA, UBA52 [PMID 12777385, 14681386, 14681455, 25901680, 26684695, 30075139 and 2 more].

Genes (82): FAU, KARS1, RACK1, RPL10, RPL10A, RPL11, RPL12, RPL13, RPL13A, RPL14, RPL15, RPL17, RPL18, RPL18A, RPL19, RPL21, RPL22, RPL23, RPL23A, RPL24, RPL26, RPL27, RPL27A, RPL28, RPL29, RPL3, RPL30, RPL31, RPL32, RPL34, RPL35, RPL35A, RPL36, RPL36A, RPL37, RPL37A, RPL38, RPL39, RPL4, RPL41, RPL5, RPL6, RPL7, RPL7A, RPL8, RPL9, RPL9P7, RPL9P8, RPLP0, RPLP1, RPLP2, RPS10, RPS11, RPS12, RPS13, RPS14, RPS15, RPS15A, RPS16, RPS17, RPS18, RPS19, RPS2, RPS20, RPS21, RPS23, RPS24, RPS25, RPS26, RPS27, RPS28, RPS29, RPS3, RPS3A, RPS4X, RPS5, RPS6, RPS7, RPS8, RPS9, RPSA, UBA52
Small molecules (2): L-lysine; adenosine 5'-monophosphate